Text mining of the figure suggests these Homo sapiens genes: IL1R1, SMC2, IL1A, IL1B, NFKB1, NLRP3, STS, PYCARD, IL18, RPL18, IGKV1D-13, IGKV1-13

Caption: Systemic inflammation through the NLRP3 inflammasome signaling pathway between macrophage and microglia. In macrophages, the formation and binding of PAMPs and DAMPs to TLRs initiate inflammasome signaling. This pathway comprises two major stages: priming and activation. During the priming stage, ligand binding to TLR leads to the assembly and phosphorylation of MyD88, IRAK, and TRAF6. TRAF6 then undergoes K63‐type polyubiquitination, activating TAK1 and the IKK complex through phosphorylation. The phosphorylated IKK complex phosphorylates IκB, promoting its degradation and enabling the nuclear localization of NF‐κB. This activation of NF‐κB triggers the transcription of pro‐IL‐1β, pro‐IL‐18, pro‐CASP‐1, and NLRP3. After priming, the connection between NLRP3 and pro‐CASP‐1 is established using the ASC adaptor protein to assemble the inflammasome complex, facilitated by ion fluxes and/or the binding of PAMPs and DAMPs, along with ROS production. This complex converts pro‐CASP‐1 into CASP‐1, which then cleaves GSDMD, pro‐IL‐1β, and pro‐IL‐18, producing N‐GSDMD, IL‐1β, and IL‐18. IL‐1β and IL‐18, the key type 1 pro‐inflammatory cytokines, are transported through N‐GSDMD and contribute to activating the inflammasome signaling pathway in other cells. This signaling cascade is able to transfer from peripheral macrophages into the microglia. Secreted IL‐1β and IL‐18 from macrophages stimulate the priming signal in microglia by crossing the BBB. Activated microglia then also produce IL‐1β and IL‐18, through identical processes, resulting in autocrine signaling that enhances microglial activation, promotes neuroinflammation, and contributes to the progression of AD. Purple and red * represent the indirect and direct effects of the NLRP3 inflammasome signaling pathway on AD, respectively. AD, Alzheimer's disease; ASC, apoptosis‐associated speck‐like protein containing a caspase recruitment domain; BBB, blood–brain barrier; CASP, caspase; DAMP, damage‐associated molecular pattern; GSDMD, gasdermin D; IKK, inhibitory κB kinases; IL, interleukin; IRAK, interleukin 1 receptor‐associated kinase; IκB, inhibitor of nuclear factor‐κB; MØ, macrophage; MyD88, myeloid differentiation primary response 88; NF‐κB, nuclear factor κ‐light‐chain‐enhancer of activated B cells; N‐GSDMD, N‐termination GSDMD; NLRP3, nucleotide‐binding domain, leucine rich–containing family, pyrin domain–containing protein 3; PAMP, pathogen‐associated molecular pattern; ROS, reactive oxygen species; TAB, TAK1 binding protein; TAK, transforming growth factor β–activated kinase; TLR, Toll‐like receptor; TRAF, tumor necrosis factor receptor‐associated factor
Paper: Exerkines mitigating Alzheimer's disease progression by regulating inflammation: Focusing on macrophage/microglial NLRP3 inflammasome pathway. Jaehwan Cheon, et al. Alzheimers Dement. 2025 Feb;21(2). PMC11848186, F2
Pathway figure: Systemic inflammation through the NLRP3 inflammasome signaling pathway between macrophage and microglia
